A KEGG ortholog group

## Diseases
  Congenital heart defects, multiple type (H02199)

## Functional classification
  KEGG Orthology (KO) > Not Included in Pathway or Brite > Unclassified: signaling and cellular processes > Signaling proteins

Name of this ortholog: plexin D
KEGG ortholog K06822
Symbol: PLXND

## Genes in model organisms
  Homo sapiens (human): PLXND1
  Mus musculus (house mouse): Plxnd1
  Rattus norvegicus (rat): Plxnd1
  Danio rerio (zebrafish): plxnd1

## References
  van der Zwaag B et al. PLEXIN-D1, a novel plexin family member, is expressed in vascular endothelium and the central nervous system during mouse embryogenesis. Dev Dyn 225:336-43 (2002) doi:10.1002/dvdy.10159
  Sakurai A et al. Semaphorin 3E initiates antiangiogenic signaling through plexin D1 by regulating Arf6 and R-Ras. Mol Cell Biol 30:3086-98 (2010) doi:10.1128/MCB.01652-09
